Curated chemical-gene interactions, Comparative Toxicogenomics Database
Organism: Mus musculus

Effects on cell and tissue processes:
- the compound promotes the reaction [INS protein results in increased establishment of protein localization to plasma membrane], in 3T3-L1 Cells (PMID 30591588)
- the compound promotes the reaction [[INS protein results in increased establishment of protein localization to plasma membrane] which affects the localization of SLC2A4 protein], in 3T3-L1 Cells (PMID 30591588)

Compound: Isoxsuprine (MeSH D007556)
